MNXR161652: Phospholipid: diacylglycerol acyltransferase (14:0/20:5(5Z,8Z,11Z,14Z,17Z)/18:3(6Z,9Z,12Z))

Reaction: 1,2-Diacyl-sn-glycerol(14:0/20:5(5Z,8Z,11Z,14Z,17Z)) (MNXM1091508) + Phosphatidylethanolamine(16:0/18:3(6Z,9Z,12Z)) (MNXM1093851) = Triacylglycerol (14:0/20:5(5Z,8Z,11Z,14Z,17Z)/18:3(6Z,9Z,12Z)) (MNXM1094167) + 1-hexadecanoyl-sn-glycero-3-phosphoethanolamine (MNXM32511)
Not balanced or not checked.

The same reaction in each source database:
- BiGG PLDAGAT_MYRS_EPA_GLNA_PE_10_c (Phospholipid: diacylglycerol acyltransferase (14:0/20:5(5Z,8Z,11Z,14Z,17Z)/18:3(6Z,9Z,12Z))): 1-Acyl-sn-glycero-3-phosphoethanolamine (n-C16:0) + Triacylglycerol (14:0/20:5(5Z,8Z,11Z,14Z,17Z)/18:3(6Z,9Z,12Z)) = 1,2-Diacyl-sn-glycerol(14:0/20:5(5Z,8Z,11Z,14Z,17Z)) + Phosphatidylethanolamine(16:0/18:3(6Z,9Z,12Z))
